Curated chemical-gene interactions, Comparative Toxicogenomics Database (part 1 of 5)
Organism: Mus musculus

The compound results in increased activity of protein:
- Trpc3, Trpc5, Trpc6, Trpc7 (PMID 19289841)
- Tas2r115, Tas2r131, Tas2r143 (PMID 29347925)
- Ctsb, Mmp9 (PMID 26522449)
- P2rx4 (PMID 21638035)
- P2rx7 (PMID 19023039)
- Pla2g4a (PMID 10535451)

The compound results in increased secretion of protein:
- Ccl3, Cxcl2 (PMID 26522449)
- Il18, Il1b (PMID 27311643)
- Sftpb, Sftpc (PMID 14565945)
- Plau (PMID 20177776)

The compound results in increased expression of protein:
- Nos2, P2rx7 (PMID 26522449)
- Il1b (PMID 36627344)
- Il6 (PMID 24849676)
- Parp1 (PMID 22253048)

The compound results in increased expression of mRNA:
- Fscn1, Rhof, S100a4 (PMID 29733962)
- Fos (PMID 27466191)

The compound results in increased phosphorylation of protein:
- Mapk1, Mapk3 (PMID 17437542)

The compound affects the activity of protein:
- P2ry1, P2ry2 (PMID 15243297)

The compound results in decreased activity of protein:
- Panx1 (PMID 19023039)
- Trpm4 (PMID 17188667)

The compound binds to protein:
- Map2k1 (PMID 17693661)

The compound affects the localization of protein:
- Nfatc1 (PMID 26522449)

The compound results in decreased secretion of protein:
- Timp1 (PMID 26522449)

Interactions in context:
- ABCC1 protein results in increased hydrolysis of the compound (PMID 10856430)
- Daunorubicin promotes the reaction [ABCC1 protein results in increased hydrolysis of the compound] (PMID 10856430)
- Vanadates inhibits the reaction [ABCC1 protein results in increased hydrolysis of the compound] (PMID 10856430)
- the compound promotes the reaction [ABCC2 protein results in increased transport of S-1,2-dichlorovinyl-N-acetylcysteine] (PMID 20060011)
- the compound promotes the reaction [ABCC3 protein affects the transport of fexofenadine] (PMID 18245269)
- Adenosine Monophosphate inhibits the reaction [the compound results in decreased activity of [KCNJ11 protein binds to ABCC9 protein]] (PMID 11390963)
- the compound results in decreased activity of [KCNJ11 protein binds to ABCC9 protein] (PMID 11390963, 28842488)
- Creatine metabolite inhibits the reaction [Adenosine Monophosphate inhibits the reaction [the compound results in decreased activity of [KCNJ11 protein binds to ABCC9 protein]]] (PMID 11390963)
- ALDH5A1 gene mutant form results in increased abundance of the compound (PMID 29031482)
- ALPL gene mutant form promotes the reaction [the compound results in increased expression of FOS mRNA] (PMID 27466191)
- ALPL gene mutant form results in increased susceptibility to the compound (PMID 27466191)
- [APP protein mutant form co-treated with PSEN1 protein mutant form] results in decreased abundance of the compound (PMID 39172838)
- PF-06840003 inhibits the reaction [[APP protein mutant form co-treated with PSEN1 protein mutant form] results in decreased abundance of the compound] (PMID 39172838)
- [the compound co-treated with HMGB1 protein] results in increased cleavage of CASP1 protein (PMID 34405489)
- [the compound co-treated with HMGB1 protein] results in increased expression of CASP1 mRNA (PMID 34405489)
- [the compound co-treated with lipopolysaccharide, E coli O55-B5] results in increased cleavage of CASP1 protein (PMID 36627344)
- [the compound co-treated with lipopolysaccharide, Escherichia coli O111 B4] results in increased activity of CASP1 protein (PMID 33929904)
- the compound promotes the reaction [[CSTB gene mutant form results in increased susceptibility to lipopolysaccharide, E coli O55-B5] which results in increased cleavage of CASP1 protein] (PMID 25288807)
- the compound promotes the reaction [Lipopolysaccharides results in increased cleavage of CASP1 protein] (PMID 29545090)
- the compound promotes the reaction [Lipopolysaccharides results in increased expression of CASP1 mRNA] (PMID 29545090)
- the compound promotes the reaction [Ovalbumin results in increased cleavage of CASP1 protein] (PMID 29545090)
- [the compound results in increased susceptibility to Lipopolysaccharides] which results in increased expression of CASP1 mRNA (PMID 29545090)
- Arsenic Trioxide inhibits the reaction [[Lipopolysaccharides co-treated with the compound] results in increased activity of CASP1 protein] (PMID 23430110)
- Chlorquinaldol inhibits the reaction [[Lipopolysaccharides co-treated with the compound] results in increased cleavage of and results in increased secretion of CASP1 protein] (PMID 36002070)
- dapansutrile inhibits the reaction [[lipopolysaccharide, E coli O55-B5 co-treated with the compound] results in increased secretion of CASP1 protein modified form] (PMID 29378952)
- Ibuprofen inhibits the reaction [[Lipopolysaccharides co-treated with the compound] results in increased cleavage of CASP1 protein] (PMID 36088791)
- leojaponin inhibits the reaction [[Lipopolysaccharides co-treated with the compound] results in increased cleavage of and results in increased activity of CASP1 protein] (PMID 34118343)
- [lipopolysaccharide, E coli O55-B5 co-treated with the compound] results in increased expression of CASP1 mRNA (PMID 29378952)
- [lipopolysaccharide, E coli O55-B5 co-treated with the compound] results in increased secretion of CASP1 protein modified form (PMID 29378952)
- [lipopolysaccharide, Escherichia coli O111 B4 co-treated with the compound] promotes the reaction [PYCARD protein binds to CASP1 protein] (PMID 36577999)
- [lipopolysaccharide, Escherichia coli O111 B4 co-treated with the compound] results in increased cleavage of CASP1 protein (PMID 36577999)
- [lipopolysaccharide, Escherichia coli O111 B4 co-treated with the compound] results in increased expression of CASP1 protein modified form (PMID 32721574)
- [Lipopolysaccharides co-treated with the compound] promotes the reaction [NLRP3 protein binds to CASP1 protein] (PMID 23430110)
- [Lipopolysaccharides co-treated with the compound] promotes the reaction [PML protein binds to CASP1 protein] (PMID 23430110)
- [Lipopolysaccharides co-treated with the compound] results in increased activity of CASP1 protein (PMID 19130485, 23430110)
- [Lipopolysaccharides co-treated with the compound] results in increased cleavage of and results in increased activity of CASP1 protein (PMID 34118343)
- [Lipopolysaccharides co-treated with the compound] results in increased cleavage of and results in increased secretion of CASP1 protein (PMID 36002070)
- [Lipopolysaccharides co-treated with the compound] results in increased cleavage of CASP1 protein (PMID 18604214, 34212273, 36088791)
- lonidamine inhibits the reaction [[lipopolysaccharide, Escherichia coli O111 B4 co-treated with the compound] promotes the reaction [PYCARD protein binds to CASP1 protein]] (PMID 36577999)
- lonidamine inhibits the reaction [[lipopolysaccharide, Escherichia coli O111 B4 co-treated with the compound] results in increased cleavage of CASP1 protein] (PMID 36577999)
- N-(1,2,3,5,6,7-hexahydro-S-indacen-4-ylcarbamoyl)-4-(2-hydroxy-2-propanyl)-2-furansulfonamide inhibits the reaction [[lipopolysaccharide, Escherichia coli O111 B4 co-treated with the compound] results in increased expression of CASP1 protein modified form] (PMID 32721574)
- N-(1,2,3,5,6,7-hexahydro-S-indacen-4-ylcarbamoyl)-4-(2-hydroxy-2-propanyl)-2-furansulfonamide inhibits the reaction [[Lipopolysaccharides co-treated with the compound] results in increased cleavage of CASP1 protein] (PMID 36088791)
- [Niclosamide co-treated with the compound co-treated with lipopolysaccharide, E coli O55-B5] results in decreased expression of CASP1 protein (PMID 33524445)
- NLRP3 protein affects the reaction [[Lipopolysaccharides co-treated with the compound] results in increased cleavage of CASP1 protein] (PMID 18604214)
- N,N,N',N'-tetrakis(2-pyridylmethyl)ethylenediamine inhibits the reaction [[Lipopolysaccharides co-treated with the compound] results in increased activity of CASP1 protein] (PMID 19130485)
- PML protein promotes the reaction [[Lipopolysaccharides co-treated with the compound] promotes the reaction [NLRP3 protein binds to CASP1 protein]] (PMID 23430110)
- prim-O-glucosylcimifugin inhibits the reaction [[Lipopolysaccharides co-treated with the compound] results in increased cleavage of CASP1 protein] (PMID 36088791)
- PYCARD protein affects the reaction [[Lipopolysaccharides co-treated with the compound] results in increased cleavage of CASP1 protein] (PMID 18604214)
- sodium houttuyfonate inhibits the reaction [[the compound co-treated with HMGB1 protein] results in increased cleavage of CASP1 protein] (PMID 34405489)
- sodium houttuyfonate inhibits the reaction [[the compound co-treated with HMGB1 protein] results in increased expression of CASP1 mRNA] (PMID 34405489)
- tabersonine inhibits the reaction [[the compound co-treated with lipopolysaccharide, E coli O55-B5] results in increased cleavage of CASP1 protein] (PMID 36627344)
- the compound promotes the reaction [[CSTB gene mutant form results in increased susceptibility to lipopolysaccharide, E coli O55-B5] which results in increased cleavage of CASP4 protein] (PMID 25288807)
- azetidine inhibits the reaction [the compound results in increased secretion of CCL3 protein] (PMID 26522449)
- the compound binds to and affects the folding of CHORDC1 protein (PMID 23184943)
- the compound promotes the reaction [CHORDC1 protein binds to CHORDC1 protein] (PMID 23184943)
- the compound promotes the reaction [CHORDC1 protein binds to HSP90AA1 protein] (PMID 23184943)
- the compound promotes the reaction [ITGB1BP2 protein binds to CHORDC1 protein] (PMID 23184943)
- azetidine analog inhibits the reaction [the compound results in increased expression of CTSB protein] (PMID 26522449)
- azetidine inhibits the reaction [the compound results in increased secretion of CXCL2 protein] (PMID 26522449)
- DMD gene mutant form results in increased secretion of the compound (PMID 24349043)
- Nifedipine inhibits the reaction [DMD gene mutant form results in increased secretion of the compound] (PMID 24349043)
- ERCC6 gene mutant form results in decreased abundance of the compound (PMID 25440059)
- nicotinamide-beta-riboside inhibits the reaction [ERCC6 gene mutant form results in decreased abundance of the compound] (PMID 25440059)
- F2 protein results in increased transport of the compound (PMID 30696774)
- STXBP2 protein affects the reaction [F2 protein results in increased transport of the compound] (PMID 30696774)
- [Enzyme Inhibitors results in decreased activity of FBP1 protein] which results in decreased abundance of the compound (PMID 31974165)
- the compound promotes the reaction [Ovalbumin results in decreased expression of FOXP3 mRNA] (PMID 29545090)
- Niclosamide inhibits the reaction [the compound results in increased expression of FSCN1 mRNA] (PMID 29733962)
- the compound promotes the reaction [Ovalbumin results in increased expression of GATA3 mRNA] (PMID 29545090)
- Hirudins inhibits the reaction [[Lipopolysaccharides co-treated with the compound] results in increased expression of and results in increased cleavage of GSDMD protein] (PMID 34212273)
- [lipopolysaccharide, Escherichia coli O111 B4 co-treated with the compound] results in increased cleavage of GSDMD protein (PMID 36577999)
- [Lipopolysaccharides co-treated with the compound] results in increased expression of and results in increased cleavage of GSDMD protein (PMID 34212273)
- lonidamine inhibits the reaction [[lipopolysaccharide, Escherichia coli O111 B4 co-treated with the compound] results in increased cleavage of GSDMD protein] (PMID 36577999)
- [lipopolysaccharide, Escherichia coli O111 B4 co-treated with the compound] results in increased expression of HK2 mRNA (PMID 36577999)
- [lipopolysaccharide, Escherichia coli O111 B4 co-treated with the compound] results in increased expression of HK2 protein (PMID 36577999)
- [the compound co-treated with HMGB1 protein] results in increased expression of IL18 mRNA (PMID 34405489)
- [the compound co-treated with HMGB1 protein] results in increased expression of IL1B mRNA (PMID 34405489)
- [the compound co-treated with HMGB1 protein] results in increased expression of MYD88 protein (PMID 34405489)
- [the compound co-treated with HMGB1 protein] results in increased expression of NLRP3 mRNA (PMID 34405489)
- [the compound co-treated with HMGB1 protein] results in increased expression of NLRP3 protein (PMID 34405489)
- [the compound co-treated with HMGB1 protein] results in increased expression of PYCARD mRNA (PMID 34405489)
- [the compound co-treated with HMGB1 protein] results in increased expression of PYCARD protein (PMID 34405489)
- [the compound co-treated with HMGB1 protein] results in increased expression of TLR4 mRNA (PMID 34405489)
- [the compound co-treated with HMGB1 protein] results in increased expression of TLR4 protein (PMID 34405489)
- [the compound co-treated with HMGB1 protein] results in increased phosphorylation of MAPK1 protein (PMID 34405489)
- [the compound co-treated with HMGB1 protein] results in increased phosphorylation of MAPK3 protein (PMID 34405489)
- [the compound co-treated with HMGB1 protein] results in increased phosphorylation of RELA protein (PMID 34405489)
- the compound promotes the reaction [fullerene C60 results in increased secretion of HMGB1 protein] (PMID 31504961)
- the compound promotes the reaction [graphene oxide results in increased secretion of HMGB1 protein] (PMID 31504961)
- the compound promotes the reaction [Lipopolysaccharides results in increased expression of and results in increased secretion of HMGB1 protein] (PMID 29545090)
- the compound promotes the reaction [Lipopolysaccharides results in increased expression of HMGB1 mRNA] (PMID 29545090)
- the compound promotes the reaction [Nanotubes, Carbon results in increased secretion of HMGB1 protein] (PMID 31504961)
- the compound promotes the reaction [Ovalbumin results in increased expression of and results in increased secretion of HMGB1 protein] (PMID 29545090)
- HMGB1 protein affects the chemical synthesis of the compound (PMID 21641551)
- sodium houttuyfonate inhibits the reaction [[the compound co-treated with HMGB1 protein] results in increased expression of IL18 mRNA] (PMID 34405489)
- sodium houttuyfonate inhibits the reaction [[the compound co-treated with HMGB1 protein] results in increased expression of IL1B mRNA] (PMID 34405489)
- sodium houttuyfonate inhibits the reaction [[the compound co-treated with HMGB1 protein] results in increased expression of MYD88 protein] (PMID 34405489)
- sodium houttuyfonate inhibits the reaction [[the compound co-treated with HMGB1 protein] results in increased expression of NLRP3 mRNA] (PMID 34405489)
- sodium houttuyfonate inhibits the reaction [[the compound co-treated with HMGB1 protein] results in increased expression of NLRP3 protein] (PMID 34405489)
- sodium houttuyfonate inhibits the reaction [[the compound co-treated with HMGB1 protein] results in increased expression of PYCARD mRNA] (PMID 34405489)
- sodium houttuyfonate inhibits the reaction [[the compound co-treated with HMGB1 protein] results in increased expression of PYCARD protein] (PMID 34405489)
- sodium houttuyfonate inhibits the reaction [[the compound co-treated with HMGB1 protein] results in increased expression of TLR4 mRNA] (PMID 34405489)
- sodium houttuyfonate inhibits the reaction [[the compound co-treated with HMGB1 protein] results in increased expression of TLR4 protein] (PMID 34405489)
- sodium houttuyfonate inhibits the reaction [[the compound co-treated with HMGB1 protein] results in increased phosphorylation of MAPK1 protein] (PMID 34405489)
- sodium houttuyfonate inhibits the reaction [[the compound co-treated with HMGB1 protein] results in increased phosphorylation of MAPK3 protein] (PMID 34405489)
- sodium houttuyfonate inhibits the reaction [[the compound co-treated with HMGB1 protein] results in increased phosphorylation of RELA protein] (PMID 34405489)
- the compound promotes the reaction [ITGB1BP2 protein binds to HSP90AA1 protein] (PMID 23184943)
- Calcium promotes the reaction [the compound promotes the reaction [ITGB1BP2 protein binds to HSP90AA1 protein]] (PMID 23184943)
- HSPB1 protein affects the chemical synthesis of the compound (PMID 21641551)
- the compound promotes the reaction [[TNF protein co-treated with IFNG protein co-treated with IL1B protein] results in increased abundance of Dinoprostone] (PMID 14623498)
- the compound promotes the reaction [Ovalbumin results in increased expression of IL13 protein] (PMID 29545090)
- 3-(5-(2,3-dichlorophenyl)-1H-tetrazol-1-yl)methylpyridine inhibits the reaction [the compound results in increased secretion of IL18 protein] (PMID 27311643)
- Acetylcysteine inhibits the reaction [the compound results in increased secretion of IL18 protein] (PMID 27311643)
- diphenyleneiodonium inhibits the reaction [the compound results in increased secretion of IL18 protein] (PMID 27311643)
- Hirudins inhibits the reaction [[Lipopolysaccharides co-treated with the compound] results in increased secretion of IL18 protein] (PMID 34212273)
- Ibuprofen inhibits the reaction [[Lipopolysaccharides co-treated with the compound] results in increased expression of and results in increased secretion of IL18 protein] (PMID 36088791)
- [lipopolysaccharide, E coli O55-B5 co-treated with the compound] results in increased expression of IL18 mRNA (PMID 29378952)
- [lipopolysaccharide, Escherichia coli O111 B4 co-treated with the compound] results in increased secretion of IL18 protein (PMID 36577999)
- [Lipopolysaccharides co-treated with the compound] results in increased expression of and results in increased secretion of IL18 protein (PMID 26431797, 36088791)
- [Lipopolysaccharides co-treated with the compound] results in increased expression of IL18 mRNA (PMID 26431797)
- [Lipopolysaccharides co-treated with the compound] results in increased secretion of IL18 protein (PMID 34212273)
- lonidamine inhibits the reaction [[lipopolysaccharide, Escherichia coli O111 B4 co-treated with the compound] results in increased secretion of IL18 protein] (PMID 36577999)
- N-(1,2,3,5,6,7-hexahydro-S-indacen-4-ylcarbamoyl)-4-(2-hydroxy-2-propanyl)-2-furansulfonamide inhibits the reaction [[Lipopolysaccharides co-treated with the compound] results in increased expression of and results in increased secretion of IL18 protein] (PMID 36088791)
- prim-O-glucosylcimifugin inhibits the reaction [[Lipopolysaccharides co-treated with the compound] results in increased expression of and results in increased secretion of IL18 protein] (PMID 36088791)
- the compound inhibits the reaction [Lipopolysaccharides results in increased expression of IL1A protein] (PMID 26068648)
- [Lipopolysaccharides co-treated with the compound] results in increased secretion of IL1A protein (PMID 26068648)
- (N-(1-(((cyanoimino)(5-quinolinylamino) methyl) amino)-2,2-dimethylpropyl)-2-(3,4-dimethoxyphenyl)acetamide) inhibits the reaction [the compound inhibits the reaction [Lipopolysaccharides results in increased expression of IL1A protein]] (PMID 26068648)
- (N-(1-(((cyanoimino)(5-quinolinylamino) methyl) amino)-2,2-dimethylpropyl)-2-(3,4-dimethoxyphenyl)acetamide) inhibits the reaction [[Lipopolysaccharides co-treated with the compound] results in increased secretion of IL1A protein] (PMID 26068648)
- 3-(5-(2,3-dichlorophenyl)-1H-tetrazol-1-yl)methylpyridine inhibits the reaction [the compound results in increased secretion of IL1B protein] (PMID 27311643)
- Acetylcysteine inhibits the reaction [the compound results in increased secretion of IL1B protein] (PMID 27311643)
- [the compound co-treated with lipopolysaccharide, E coli O55-B5] results in increased expression of IL1B mRNA (PMID 33524445)
- [the compound co-treated with lipopolysaccharide, E coli O55-B5] results in increased expression of IL1B protein (PMID 36627344)
- [the compound co-treated with lipopolysaccharide, Escherichia coli O111 B4] results in increased expression of and results in increased secretion of IL1B protein (PMID 33929904)
- the compound inhibits the reaction [Lipopolysaccharides results in increased expression of IL1B protein] (PMID 26068648)
- the compound promotes the reaction [Lipopolysaccharides results in increased expression of IL1B protein] (PMID 24685903)
- the compound promotes the reaction [Lipopolysaccharides results in increased secretion of IL1B protein] (PMID 27311643)
- [[Air Pollutants results in increased abundance of Particulate Matter] results in increased susceptibility to [Dietary Fats co-treated with Lipopolysaccharides co-treated with the compound]] which results in increased secretion of IL1B protein (PMID 37062408)
- [[Air Pollutants results in increased abundance of Particulate Matter] results in increased susceptibility to [Lipopolysaccharides co-treated with the compound]] which results in increased secretion of IL1B protein (PMID 37062408)
- Arsenic Trioxide inhibits the reaction [[Lipopolysaccharides co-treated with the compound] results in increased expression of IL1B protein] (PMID 23430110)
- Carbonyl Cyanide m-Chlorophenyl Hydrazone inhibits the reaction [[the compound co-treated with lipopolysaccharide, E coli O55-B5] results in increased expression of IL1B mRNA] (PMID 33524445)
- Chlorquinaldol inhibits the reaction [[Lipopolysaccharides co-treated with the compound] results in increased secretion of IL1B protein] (PMID 36002070)
- dapansutrile inhibits the reaction [[lipopolysaccharide, E coli O55-B5 co-treated with the compound] results in increased expression of and results in increased secretion of IL1B protein] (PMID 29378952)
- diphenyleneiodonium inhibits the reaction [the compound results in increased secretion of IL1B protein] (PMID 27311643)
- fuzheng huayu inhibits the reaction [[lipopolysaccharide, E coli O55-B5 co-treated with the compound] results in increased expression of IL1B mRNA] (PMID 37544346)
- fuzheng huayu inhibits the reaction [[lipopolysaccharide, E coli O55-B5 co-treated with the compound] results in increased secretion of and results in increased cleavage of IL1B protein] (PMID 37544346)
- fuzheng huayu inhibits the reaction [[lipopolysaccharide, E coli O55-B5 co-treated with the compound] results in increased secretion of IL1B protein] (PMID 37544346)
- ginsenoside Rg3 inhibits the reaction [[Lipopolysaccharides co-treated with the compound] results in increased secretion of IL1B protein] (PMID 33050067)
- gypenoside LXXV inhibits the reaction [[Lipopolysaccharides co-treated with the compound] results in increased secretion of IL1B protein] (PMID 33050067)
- Hirudins inhibits the reaction [[Lipopolysaccharides co-treated with the compound] results in increased secretion of IL1B protein] (PMID 34212273)
- Ibuprofen inhibits the reaction [[Lipopolysaccharides co-treated with the compound] results in increased expression of and results in increased secretion of IL1B protein] (PMID 36088791)
- leojaponin inhibits the reaction [[Lipopolysaccharides co-treated with the compound] results in increased secretion of IL1B protein] (PMID 34118343)
- [lipopolysaccharide, E coli O55-B5 co-treated with the compound] results in increased expression of and results in increased secretion of IL1B protein (PMID 29378952)
- [lipopolysaccharide, E coli O55-B5 co-treated with the compound] results in increased expression of IL1B mRNA (PMID 29378952, 37544346)
- [lipopolysaccharide, E coli O55-B5 co-treated with the compound] results in increased secretion of and results in increased cleavage of IL1B protein (PMID 37544346)
- [lipopolysaccharide, E coli O55-B5 co-treated with the compound] results in increased secretion of IL1B protein (PMID 37544346)
- [lipopolysaccharide, Escherichia coli O111 B4 co-treated with the compound] results in increased secretion of and results in increased cleavage of IL1B protein (PMID 36577999)
- [lipopolysaccharide, Escherichia coli O111 B4 co-treated with the compound] results in increased secretion of IL1B protein (PMID 32721574)
- [Lipopolysaccharides co-treated with the compound] results in increased cleavage of and results in increased secretion of IL1B protein (PMID 26819091)
- [Lipopolysaccharides co-treated with the compound] results in increased cleavage of IL1B protein (PMID 19130485)

Compound: Adenosine Triphosphate (MeSH D000255)
